Organism: Synechococcus sp. JA-3-3Ab
Source: RegPrecise 3
Regulator type: RNA regulatory element
Size: 2 genes in 1 operons
Method: comparative genomics reconstruction; positions are relative to the first gene's start codon

Regulated operons:
- rplU-rpmA. Element: ATGCTCGGATCAGGT... at -55 (score 18.9). Genes: rplU (CYA_2052): ribosomal protein L21; rpmA (CYA_2051): ribosomal protein L27.

Regulon: L21_leader regulon
Biological process: Ribosome biogenesis
Regulator family: RF00559
Regulog: L21_leader - Cyanobacteria
